TGFB1: innate immunity interactions
Curated in InnateDB. Organism: Homo sapiens.

- ELAVL1 physically associates with TGFB1 mRNA (physical association). anti bait coimmunoprecipitation, eosinophilic myeloblast, peripheral blood, PMID 18188456
- EXOSC9 physically associates with TGFB1 mRNA (physical association). anti bait coimmunoprecipitation, eosinophilic myeloblast, peripheral blood, PMID 18188456
- HNRNPD physically associates with TGFB1 mRNA (physical association). anti bait coimmunoprecipitation, eosinophilic myeloblast, peripheral blood, PMID 18188456
- TGFB1 physically associates with LRRC32 (physical association). anti bait coimmunoprecipitation, induced T-regulatory cell, peripheral blood, PMID 19651619
- TIA1 physically associates with TGFB1 mRNA (physical association; TIA1 DNA). anti bait coimmunoprecipitation, eosinophilic myeloblast, peripheral blood, PMID 18188456